Organism: Homo sapiens

Regulation collected from pathway and interaction resources:
1. ADM (Pro-adrenomedullin) activates [this gene product] [Fantom5, Guide2Pharma, HINT, HPMR, ICELLNET, Ramilowski2015, Wang, connectomeDB2020, iTALK, scConnect; PMID 15823563, 16111673, 34789875, 16]
2. CORT (Cortistatin) activates [this gene product] [CellTalkDB, Fantom5, HINT, HPMR, HPRD, Ramilowski2015, SIGNOR, Wang, connectomeDB2020, iTALK; PMID 12915402, 34789874, 34789875, 16111673]
3. PENK (Proenkephalin-A) acts on [this gene product] [Ramilowski2015; PMID 11850634, 15163697, 23396314]
4. TAC1 (Protachykinin-1) activates [this gene product] [HINT, scConnect; PMID 34789875, 25517090, 28288109]
5. SST (Somatostatin) activates [this gene product] [scConnect; PMID 23396314]

Intercellular roles and location: cell surface, extracellular, plasma membrane, plasma membrane transmembrane, receptor, transmembrane

Target: MRGPRX2
Identifier: Q96LB1
Protein name: Mas-related G protein-coupled receptor member X2